Gfod2: innate immunity interactions
Curated in InnateDB. Organism: Mus musculus.

Tal1 interacts with Gfod2 (physical association; Gfod2 dna). chromatin immunoprecipitation assay, hematopoietic progenitor cell, hematopoietic cell line, PMID 19346495